Data on one enzyme class from the literature (BRENDA)
Reaction: UDP-alpha-D-glucose + 1,2-diacyl-3-O-(alpha-D-glucopyranosyl)-sn-glycerol = 1,2-diacyl-3-O-[alpha-D-glucopyranosyl-(1->2)-O-alpha-D-glucopyranosyl]-sn-glycerol + UDP

Karlsson, O.P.; Rytömaa, M.; Dahlqvist, A.; Kinnunen, P.K.L.; Wieslander, A. Correlation between bilayer lipid dynamics and activity of the diglucosyldiacylglycerol synthase from Acholeplasma laidlawii membranes (1996), Biochemistry, 35, 10094-10102.
Organisms: Acholeplasma laidlawii
Substrates and products: UDP-glucose + 1,2-diacyl-3-O-(alpha-D-glucopyranosyl)-sn-glycerol -> UDP + 1,2-diacyl-3-O-(alpha-D-glucopyranosyl(1->2)-O-alpha-D-glucopyranosyl)-sn-glycerol
Metals and ions: Mg2+ (essential for activity)
Localisation: membrane

Dahlqvist, A.; Nordström, S.; Karlsson, O.P.; Mannock, D.A.; McElhaney, R.N.; Wieslander, A. Efficient modulation of glucolipid enzyme activities in membranes of Acholeplasma laidlawii by the type of lipids in the bilayer matrix (1995), Biochemistry, 34, 13381-13389.
Organisms: Acholeplasma laidlawii
Natural substrates and products: UDP-glucose + 1,2-diacyl-3-O-(alpha-D-glucopyranosyl)-sn-glycerol -> UDP + 1,2-diacyl-3-O-(alpha-D-glucopyranosyl(1->2)-O-alpha-D-glucopyranosyl)-sn-glycerol (at physiological concentrations of phosphatidylglycerol different nonlamellar-promoting pertubants can strongly enhance the synthesis of diglycosyldiacylglycerol in relation to their nonbilayer propensities)
Substrates and products: UDP-glucose + 1,2-diacyl-3-O-(alpha-D-glucopyranosyl)-sn-glycerol -> UDP + 1,2-diacyl-3-O-(alpha-D-glucopyranosyl(1->2)-O-alpha-D-glucopyranosyl)-sn-glycerol
Activators (+): Lipid (activates); Lipid (activity is influenced in a dose-dependent manner by the nonbilayer propensities of several amphiphilic and hydrophilic lipids in two different bilayer matrices); phosphatidylglycerol (liquid-crystalline phosphatidylglycerol)

Cornell, R.B.; Arnold, R.S. Modulation of the activities of enzymes of membrane lipid metabolism by non-bilayer-forming lipids (1996), Chem. Phys. Lipids, 81, 215-227.
Organisms: Acholeplasma laidlawii
Natural substrates and products: UDP-glucose + 1,2-diacyl-3-O-(alpha-D-glucopyranosyl)-sn-glycerol -> UDP + 1,2-diacyl-3-O-(alpha-D-glucopyranosyl(1->2)-O-alpha-D-glucopyranosyl)-sn-glycerol (modulation of the activity by non-bilayer-forming lipids)
Substrates and products: UDP-glucose + 1,2-diacyl-3-O-(alpha-D-glucopyranosyl)-sn-glycerol -> UDP + 1,2-diacyl-3-O-(alpha-D-glucopyranosyl(1->2)-O-alpha-D-glucopyranosyl)-sn-glycerol
Activators (+): 1,3-diacylglycerol; Lipid (activation by non-lamellar forming lipids)

Vikstrom, S.; Li, L.; Karlsson, O.P.; Wieslander, A. Key role of the diglucosyldiacylglycerol synthase for the nonbilayer-bilayer lipid balance of Acholeplasma laidlawii membranes (1999), Biochemistry, 38, 5511-5520.
Organisms: Acholeplasma laidlawii
Substrates and products: UDP-glucose + 1,2-diacyl-3-O-(alpha-D-glucopyranosyl)-sn-glycerol -> UDP + 1,2-diacyl-3-O-(alpha-D-glucopyranosyl(1->2)-O-alpha-D-glucopyranosyl)-sn-glycerol (no activity if the sugar is in beta-position); UDP-glucose + 1,2-diheptadecanoyl-3-O-(alpha-D-glucopyranosyl)-sn-glycerol -> UDP + 1,2-diheptadecanoyl-3-O-(alpha-D-glucopyranosyl(1->2)-O-alpha-D-glucopyranosyl)-sn-glycerol (best substrate; product: 73% of activity with monoglucosyldioleoylglycerol); UDP-glucose + 1,2-dioleoyl-3-O-(alpha-D-glucopyranosyl)-sn-glycerol -> UDP + 1,2-dioleoyl-3-O-(alpha-D-glucopyranosyl(1->2)-O-alpha-D-glucopyranosyl)-sn-glycerol
Activators (+): 1,2-dioleoylphosphatidylethanolamine (maximal activity at 4.5%); 1,2-dioleoylphosphatidylglycerol; 1,2-dioleoylphosphatidylserine (33% of activation with 1,2-dioleoylphosphatidylglycerol); 1,3-dioleoylglycerol (11.5 mol%, 5fold activation); diphosphatidylglycerol (from bovine, 50% of activation with 1,2-dioleoylphosphatidylglycerol); phosphate (40 mM, approx. 8fold activation); phosphatidylglycerol (enzyme needs a polar activator lipid, preferably phosphatidylglycerol at concentrations of 25-30 mol% in zwitterionic mixed CHAPS bilayer-like aggregates)
Inhibitors (-): 1,2-diacyl-3-O-(beta-D-galactopyranosyl)-sn-glycerol; 1,2-diacyl-3-O-[6-O-acyl(alpha-D-glucopyranosyl)]-sn-glycerol; 1,2-diacyl-3-O-[alpha-D-glucopyranosyl-1,2-O-(6-O-acyl-alpha-D-glucopyranosyl)]-sn-glycerol
KM: 0.14 mM for UDP-glucose
Specific activity: 8.05 µmol/min/mg
Purification: solubilization, SP-Sepharose, hydroxyapatite, Green A agarose
Renaturation: enzyme can be reconstituted in liposome bilayers by the dialyse techique

Vikstrom, S.; Li, L.; Wieslander, A. The nonbilayer/bilayer lipid balance in membranes: Regulatory enzyme in Acholeplasma laidlawii is stimulated by metabolic phosphates, activator phospholipids, and double-stranded DNA (2000), J. Biol. Chem., 275, 9296-9302.
Organisms: Acholeplasma laidlawii
Substrates and products: UDP-glucose + 1,2-diacyl-3-O-(alpha-D-glucopyranosyl)-sn-glycerol -> UDP + 1,2-diacyl-3-O-(alpha-D-glucopyranosyl(1->2)-O-alpha-D-glucopyranosyl)-sn-glycerol
Metals and ions: Mg2+ (maximal activity at 10 mM, inhibition above may be due to interaction with UDP-glucose)
Activators (+): ATP (approx. 12fold stimulation at 0.75 mM, inhibition above 1.5 mM); dsDNA (0.0007 mg/ml, 7fold activation); fructose-1,6-bisphosphate (1 mM, approx. 18fold stimulation); phosphate (20 mM, 5fold stimulation in the presence of 5 mM Mg2+); phosphatidylglycerol (in vivo amounts are not enough for efficient diglucosyldiacylglycerol synthesis); phosphatidylinositol (strong activation in the presence of 1,2-dioleoylphosphatidylglycerol); phosphatidylinositol-4,5-bisphosphate (strong activation in the presence of 1,2-dioleoylphosphatidylglycerol); phosphoenolpyruvate (0.5 mM, 4fold stimulation, inhibition above 1.5 mM); sn-glycero-1-phosphate (stimulates above 15 mM)
Inhibitors (-): 2-phosphonooxyprop-2-enoate (above 1.5 mM); ATP (above 1.5 mM, stimulation below); sn-glycero-3-phosphate (20 mM, complete inhibition)

Kiriukhin, M.Y.; Debabov, D.V.; Shinabarger, D.L.; Neuhaus, F.C. Biosynthesis of the glycolipid anchor in lipoteichoic acid of Staphylococcus aureus RN4220: role of YpfP, the diglucosyldiacylglycerol synthase (2001), J. Bacteriol., 183, 3506-3514.
Organisms: Bacillus subtilis, Staphylococcus aureus, Staphylococcus aureus RN4220
Natural substrates and products: UDP-glucose + 1,2-diacyl-3-O-(alpha-D-glucopyranosyl)-sn-glycerol -> UDP + 1,2-diacyl-3-O-(alpha-D-glucopyranosyl(1->2)-O-alpha-D-glucopyranosyl)-sn-glycerol (enzyme provides glycolipid for lipoteichoic acid assembly) [Staphylococcus aureus, Staphylococcus aureus RN4220]
Substrates and products: UDP-glucose + 1,2-diacyl-3-O-(alpha-D-glucopyranosyl)-sn-glycerol -> UDP + 1,2-diacyl-3-O-(alpha-D-glucopyranosyl(1->2)-O-alpha-D-glucopyranosyl)-sn-glycerol [Staphylococcus aureus, Bacillus subtilis, Staphylococcus aureus RN4220]
KM: 0.7 mM for UDP-glucose [Staphylococcus aureus]
pH optimum: 7.5 [Staphylococcus aureus]
Stability: activity of the recombinant enzyme does not change during 3 months of storage and upon multiple cycles of freezing and thawing [Staphylococcus aureus]
Cloning: expression in Escherichia coli [Staphylococcus aureus, Bacillus subtilis]

Edman, M.; Berg, S.; Storm, P.; Wikstrom, M.; Vikstrom, S.; Ohman, A.; Wieslander, A. Structural features of glycosyltransferases synthesizing major bilayer and nonbilayer-prone membrane lipids in Acholeplasma laidlawii and Streptococcus pneumoniae (2003), J. Biol. Chem., 278, 8420-8428.
Organisms: Acholeplasma laidlawii, Streptococcus pneumoniae
Substrates and products: UDP-glucose + 1,2-diacyl-3-O-(alpha-D-glucopyranosyl)-sn-glycerol -> UDP + 1,2-diacyl-3-O-(alpha-D-glucopyranosyl(1->2)-O-alpha-D-glucopyranosyl)-sn-glycerol [Streptococcus pneumoniae, Acholeplasma laidlawii]
Activators (+): 1,2-dioleoylphosphatidylglycerol (maximal activation at 30 mol%) [Streptococcus pneumoniae]; 1,2-dioleoylphosphatidylglycerol (maximal activation at 25 mol%) [Acholeplasma laidlawii]; cardiolipin (very strong stimulation in the presence of 1,3-dioleoylglycerol) [Acholeplasma laidlawii]; not activated by cardiolipin [Streptococcus pneumoniae]; phosphate [Acholeplasma laidlawii]
Cloning: expression in Escherichia coli [Streptococcus pneumoniae, Acholeplasma laidlawii]

Storm, P.; Li, L.; Kinnunen, P.; Wieslander, A. Lateral organization in Acholeplasma laidlawii lipid bilayer models containing endogenous pyrene probes (2003), Eur. J. Biochem., 270, 1699-1709.
Organisms: Acholeplasma laidlawii, Acholeplasma laidlawii A-EF22
Reaction and mechanism: UDP-alpha-D-glucose + 1,2-diacyl-3-O-(alpha-D-glucopyranosyl)-sn-glycerol = 1,2-diacyl-3-O-[alpha-D-glucopyranosyl-(1->2)-O-alpha-D-glucopyranosyl]-sn-glycerol + UDP (the enzyme is made from 1,2-diacylglycerol-3-glucosyltransferase, EC 2.4.1.157, in membranes with more unsaturated or longer acyl chains, increased temperature or increased amount of cholesterol) [Acholeplasma laidlawii]
Natural substrates and products: bilayer binding by the enzyme, overview, the enzyme is made from 1,2-diacylglycerol-3-glucosyltransferase, EC 2.4.1.157, in membranes with more unsaturated or longer acyl chains, increased temperature or increased amount of cholesterol [Acholeplasma laidlawii, Acholeplasma laidlawii A-EF22]; UDP-glucose + 1,2-diacyl-3-O-(alpha-D-glucopyranosyl)-sn-glycerol => 1,2-diacyl-3-O-(alpha-D-glucopyranosyl(1-2)-O-alpha-D-glucopyranosyl)sn-glycerol + UDP (enzyme is involved in biosynthesis of phosphoglucolipids and has a regulatory function together with 1,2-diacylglycerol-3-glucosyltransferase, EC 2.4.1.157, overview) [Acholeplasma laidlawii, Acholeplasma laidlawii A-EF22]
Substrates and products: substrate specificty, the enzyme accepts pyrenyl lipid derivatives, resulting lipid organization, overview [Acholeplasma laidlawii, Acholeplasma laidlawii A-EF22]; UDP-glucose + 1,2-diacyl-3-O-(alpha-D-glucopyranosyl)-sn-glycerol => 1,2-diacyl-3-O-(alpha-D-glucopyranosyl(1-2)-O-alpha-D-glucopyranosyl)sn-glycerol + UDP [Acholeplasma laidlawii, Acholeplasma laidlawii A-EF22]
Metals and ions: Mg2+ (dependent on) [Acholeplasma laidlawii]
Activators (+): cardiolipin (no endogenous compound of strain A-EF22) [Acholeplasma laidlawii]; the enzyme is made from 1,2-diacylglycerol-3-glucosyltransferase, EC 2.4.1.157, in membranes with more unsaturated or longer acyl chains, increased temperature or increased amount of cholesterol [Acholeplasma laidlawii]; phosphatidylglycerol [Acholeplasma laidlawii]
Localisation: membrane (lipid bilayer binding by the enzyme) [Acholeplasma laidlawii]
pH optimum: 8 (assay at) [Acholeplasma laidlawii]

Enzyme: EC 2.4.1.208: diglucosyl diacylglycerol synthase (1,2-linking).
Class: Transferases > Glycosyltransferases > Hexosyltransferases
Synonyms: 1,2-diacylglycerol-3-alpha-glucosyl transferase, DGlcDAG synthase, diglucosyldiacylglycerol synthase, glucosyltransferase, uridine diphosphoglucose-monoglucosyldiacylglycerol, MgGlcDAG (1->2) glucosyltransferase, monoglucosyl diacylglycerol (1->2) glucosyltransferase, monoglucosyldiacylglycerol glucosyltransferase
KEGG pathways: Glycerolipid metabolism
MetaCyc pathways: alpha-diglucosyldiacylglycerol biosynthesis
Storm 2003, Protein: simple, cell-wall-less prokaryotic parasite [Acholeplasma laidlawii, Acholeplasma laidlawii A-EF22]
Storm 2003, Names used: 1,2-diacylglycerol-3-alpha-glucosyl transferase [Acholeplasma laidlawii]; DGlcDAG synthase [Acholeplasma laidlawii]